DENND1C (Homo sapiens): relations recorded in Comparative Toxicogenomics Database
This database curates links between chemicals and genes. Its gene-to-gene pairs are inferred by rule, often only because both genes are linked to the same chemical, so the cited papers may not show a direct effect.

DENND1C has its expression controlled by TGFB1 [PMID 30165855].
DENND1C is affected by 17beta-estradiol [PMID 30165855]; aflatoxin B1 [PMID 21641981]; aristolochic acid A [PMID 33212167]; atrazine [PMID 22378314]; benzo[a]pyrene [PMID 27901495]; calcitriol [PMID 21592394]; coumestrol [PMID 19167446]; entinostat [PMID 27188386]; ethyl methanesulfonate [PMID 23649840]; formaldehyde [PMID 23649840]; gold molecular entity [PMID 34973136]; methyl methanesulfonate [PMID 23649840]; nickel atom [PMID 25583101]; paracetamol [PMID 26690555, 29067470]; perfluorohexanesulfonic acid [PMID 25812627]; perfluorononanoic acid [PMID 25812627]; perfluorooctane-1-sulfonic acid [PMID 25812627, 37528559]; perfluorooctanoic acid [PMID 25812627]; propanal [PMID 26079696]; silicon dioxide [PMID 25895662]; sunitinib [PMID 31533062]; testosterone [PMID 21592394]; valproic acid [PMID 28001369].